Relations of Homo sapiens ANKIB1 in Comparative Toxicogenomics Database, through Pathway Commons
Gene-to-gene relations here were derived automatically, often by joining two papers through a shared chemical. They need not mean that one gene acts on the other.

ANKIB1 has its state changed by AQP7 [PMID 11972053, 32406909]; AQP9 [PMID 11972053, 19341753, 32406909]; AS3MT [PMID 28537708, 32406909]; CTSL [PMID 23968587, 32406909]; GSTO1 [PMID 16930657, 32406909]; PNP [PMID 12928150, 19248796, 32406909]; SLCO1B1 [PMID 16479312, 32406909].
ANKIB1 is affected by (-)-epigallocatechin 3-gallate [PMID 22079256]; 17beta-estradiol [PMID 19167446]; Arsenic Trioxide [PMID 20458559]; CGP 52608 [PMID 28238834]; FR900359 [PMID 37730182]; N(alpha)-methyl-L-tryptophan [PMID 31054353]; all-trans-retinoic acid [PMID 23724009]; aristolochic acid A [PMID 33212167]; arsenite(3-) [PMID 32406909]; benzo[a]pyrene diol epoxide I [PMID 19150397]; bicalutamide [PMID 16631469]; bisphenol A [PMID 29275510, 33221593]; caffeine [PMID 35688186]; copper(II) sulfate [PMID 19549813]; coumarin [PMID 35688186]; crocidolite asbestos [PMID 29523930]; cyclosporin A [PMID 20106945]; doxorubicin [PMID 29803840]; endosulfan [PMID 26615145]; hydralazine [PMID 17183730]; paracetamol [PMID 21420995]; potassium chromate [PMID 22079256]; temozolomide [PMID 31758290]; valproic acid [PMID 17183730].
ANKIB1 is in a complex with G3BP1; RORA.